Automatic matches of the figure's words to Homo sapiens gene names (unchecked): IFNAR1, TYK2, IRF9, IFNAR2, LAT, IFIT3, CH25H

Caption: HSV-1-mediated evasion of the IFNAR-JAK-STAT signaling pathway. The antiviral activities of IFN-I are initiated by binding to their cognate receptor IFNAR1 and IFNAR2 to trigger a signaling cascade, namely, JAK-STAT pathways. Viral proteins from HSV-1 interact with adaptors to block the signal transduction, and some proteins target ISGs directly for evasion of host antiviral immunity. Dashed lines indicate uncertain interactions that need to be studied further, or the underlying mechanism is unknown. P, phosphate.
Paper: The Race between Host Antiviral Innate Immunity and the Immune Evasion Strategies of Herpes Simplex Virus 1. Huifang Zhu, et al. Microbiol Mol Biol Rev. 2020 Dec;84(4):e00099-20. PMC7528619, F3
Pathway figure: Race between Host Antiviral Innate Immunity and the Immune Evasion Strategies of Herpes Simplex Virus 1
